Complex: HAUS augmin-like complex
Species: Homo sapiens
Database: CORUM
Description: HAUS localizes to interphase centrosomes and to mitotic spindle microtubules, and its disruption induces microtubule-dependent fragmentation of centrosomes along with an increase in centrosome size. HAUS disruption results in the destabilization of kinetochore microtubules and the eventual formation of multipolar spindles. These severe mitotic defects are alleviated by codepletion of NuMA, indicating that both factors regulate opposing activities. HAUS disruption alters NuMA localization, suggesting that mislocalized NuMA activity contributes to the spindle and centrosome defects observed.
Synonyms: HAUS1-HAUS2-HAUS3-HAUS4-HAUS5-HAUS6-HAUS7-HAUS8 complex
Functions: G2/M transition of mitotic cell cycle; mitotic cell cycle; centrosome cycle
Cell line: HeLa cells
Purification: affinity chromatography technology; coimmunoprecipitation; mass spectrometry studies of complexes
Reference: PMID 19427217

Subunits (8):
- HAUS1 (HAUS augmin like complex subunit 1): HAUS augmin-like complex subunit 1
- HAUS4 (HAUS augmin like complex subunit 4): HAUS augmin-like complex subunit 4
- HAUS6 (HAUS augmin like complex subunit 6): HAUS augmin-like complex subunit 6
- HAUS2 (HAUS augmin like complex subunit 2): HAUS augmin-like complex subunit 2
- HAUS5 (HAUS augmin like complex subunit 5): HAUS augmin-like complex subunit 5
- HAUS3 (HAUS augmin like complex subunit 3): HAUS augmin-like complex subunit 3
- HAUS8 (HAUS augmin like complex subunit 8): HAUS augmin-like complex subunit 8
- HAUS7 (HAUS augmin like complex subunit 7): HAUS augmin-like complex subunit 7
